CSPG4P10 (Homo sapiens): relations recorded in Comparative Toxicogenomics Database

CSPG4P10 is affected by sodium arsenite [PMID 34032870].